Pathway: selenocysteinyl-tRNA(Sec) biosynthesis
Organism: Bordetella parapertussis (strain 12822 / ATCC BAA-587 / NCTC 13253)

Class: Aminoacyl-tRNA biosynthesis

Sub-pathway: L-seryl-tRNA(Sec) from L-serine and tRNA(Sec)
Step 1 of 1: Serine--tRNA ligase, gene serS (BPP3459), UniProt Q7W545, EC 6.1.1.11
  tRNA(Ser) + L-serine + ATP = L-seryl-tRNA(Ser) + AMP + diphosphate + H(+) [RHEA:12292]
  tRNA(Sec) + L-serine + ATP = L-seryl-tRNA(Sec) + AMP + diphosphate + H(+) [RHEA:42580]
  Location: Cytoplasm
  Evidence for the pathway: by sequence model
